Aldicarb
organism not stated, Comparative Toxicogenomics Database, MeSH D000448

Aldicarb results in decreased activity of protein:
- ACHE (PMID 21237238)
